Ortholog: cyclohexane-1-carbonyl-CoA dehydrogenase
KEGG ortholog K19067
EC: 1.3.8.11

[Reactions catalysed]
- Cyclohexane-1-carbonyl-CoA + Electron-transferring flavoprotein <=> Cyclohex-1-ene-1-carbonyl-CoA + Reduced electron-transferring flavoprotein (R10601)

[Pathways]
- Benzoate degradation (map00362)
- Metabolic pathways (map01100)
- Microbial metabolism in diverse environments (map01120)

[Functional classification]
- Enzymes > 1. Oxidoreductases > 1.3  Acting on the CH-CH group of donors > 1.3.8  With a flavin as acceptor > 1.3.8.11  cyclohexane-1-carbonyl-CoA dehydrogenase (electron-transfer flavoprotein)

[References]
- Kung JW et al. Cyclohexanecarboxyl-coenzyme A (CoA) and cyclohex-1-ene-1-carboxyl-CoA dehydrogenases, two enzymes involved in the fermentation of benzoate and crotonate in Syntrophus aciditrophicus. J Bacteriol 195:3193-200 (2013) doi:10.1128/JB.00322-13
